Predicted TGFB signaling pathway underlying hereditary hemorrhagic telangiectasia (HHT)
Vascular Anomalies Caused by Abnormal Signaling within Endothelial Cells: Targets for Novel Therapies. Ha-Long Nguyen, et al. Semin Intervent Radiol. 2017 Sep;34(3):233-238. PMC5615384, F2

Predicted TGF-β signaling pathway underlying hereditary hemorrhagic telangiectasia (HHT). Loss-of-function mutations within several signaling members. It is uncertain whether pathophysiological pathways underlying HHT overlap with those of other vascular anomalies.

Text mining of the figure suggests these Homo sapiens genes: TGFB1, TGFB2, TGFB3, GDF2, ENG, ACVRL1, SMAD1, SMAD4, SMAD5, SMAD6, SMAD7, SMAD9, SMAD2, SMAD3, ACVR1, BMPR2
